# voltage-gated sodium channel type II alpha
KEGG ortholog K04834
Symbol: SCN2A, NAV1.2

## Pathways
* Taste transduction (map04742)

## Diseases
* Early infantile epileptic encephalopathy (H00606)
* Episodic ataxias (H00749)
* Benign familial infantile seizure (H02362)

## Functional classification
* KEGG Orthology (KO) > Brite Hierarchies > Protein families: signaling and cellular processes > Ion channels
* Ion channels > Voltage-gated cation channels > Sodium channel, voltage-gated (Nav)

## Genes in model organisms
* Homo sapiens (human): SCN2A
* Mus musculus (house mouse): Scn2a
* Drosophila melanogaster (fruit fly): para
* Rattus norvegicus (rat): Scn2a
* Danio rerio (zebrafish): scn1laa, scn1lab

## Cross-references
* GO: 0005248
* TC: 1.A.1.10.12

## References
* Platoshyn O et al. Identification of functional voltage-gated Na(+) channels in cultured human pulmonary artery smooth muscle cells. Pflugers Arch 451:380-7 (2005) doi:10.1007/s00424-005-1478-3
* Ahmed CM et al. Primary structure, chromosomal localization, and functional expression of a voltage-gated sodium channel from human brain. Proc Natl Acad Sci U S A 89:8220-4 (1992) PMID:1325650
